MNXR145228: 2-hydroxymuconate-semialdehyde formylhydrolase

Reaction: (2E)-2-hydroxypenta-2,4-dienoate (MNXM1107795) + H(+) (MNXM1) + formate (MNXM39) = 2-Hydroxymuconic semialdehyde (MNXM1370982) + H2O (WATER)
Mass and charge balanced.
Compounds:
- (2E)-2-hydroxypenta-2,4-dienoate (MNXM1107795; chebi:60886), C5H5O3, charge -1, SMILES C=C/C=C(/O)C(=O)[O-]
- H(+) (MNXM1; mnx:PROTON), H, charge 1, SMILES [H+]
- formate (MNXM39; chebi:15740), CHO2, charge -1, SMILES [H]C(=O)[O-]
- 2-Hydroxymuconic semialdehyde (MNXM1370982; seedM:cpd00518), C6H5O4, charge -1, SMILES O=CCC=CC(=O)C(=O)[O-]
- H2O (WATER; mnx:WATER), H2O, charge 0, SMILES [H]O[H]
EC numbers: 3.7.1.9 (2-hydroxymuconate-6-semialdehyde hydrolase)

The same reaction in each source database:
- ModelSEED rxn01896 (2-hydroxymuconate-semialdehyde formylhydrolase; 2-hydroxymuconic semi-aldehyde; R02604): Formate + H+ + Oxopent-4-enoate = H2O + 2-Hydroxymuconic semialdehyde
